RHEA:75959: (S)-scoulerine + 2-oxoglutarate + O2 = (S)-3-O-demethylscoulerine + formaldehyde + succinate + CO2

Left side:
- (S)-scoulerine: CHEBI:17129; formula C19H21NO4, charge 0; SMILES COc1cc2c(cc1O)[C@@H]1Cc3ccc(OC)c(O)c3CN1CC2
- 2-oxoglutarate [2-oxoglutarate(2−)]: CHEBI:16810; formula C5H4O5, charge -2; SMILES O=C([O-])CCC(=O)C(=O)[O-]
- O2 [dioxygen]: CHEBI:15379; formula O2, charge 0; SMILES O=O
Right side:
- (S)-3-O-demethylscoulerine: CHEBI:194500; formula C18H19NO4, charge 0; SMILES COc1ccc2c(c1O)CN1CCc3cc(O)c(O)cc3[C@@H]1C2
- formaldehyde: CHEBI:16842; formula CH2O, charge 0; SMILES C=O
- succinate [succinate(2−)]: CHEBI:30031; formula C4H4O4, charge -2; SMILES O=C([O-])CCC(=O)[O-]
- CO2 [carbon dioxide]: CHEBI:16526; formula CO2, charge 0; SMILES O=C=O
Reaction SMILES (left to right): [H][C@@]12CC3=C(CN1CCC1=C2C=C(O)C(OC)=C1)C(O)=C(OC)C=C3.O=C([O-])CCC(=O)C(=O)[O-].O=O>>[H][C@@]12CC3=C(CN1CCC1=C2C=C(O)C(O)=C1)C(O)=C(OC)C=C3.[H]C([H])=O.O=C([O-])CCC(=O)[O-].O=C=O
Status: approved, chemically balanced.

Enzymes curated in Swiss-Prot (1 proteins, 1 organisms):
- Papaver somniferum (Opium poppy): CODM, Codeine O-demethylase (D4N502; experimental; PMID:20228795, PMID:23928311, PMID:29779229)

Literature: PMID:23928311, PMID:20228795
